Arginine biosynthesis in Acetobacter tropicalis
Subsystem of Ankrah2021 - Genome scale metabolic model of Drosophila gut microbe Acetobacter tropicalis (BioModels MODEL2002040004), a genome-scale metabolic model of Acetobacter tropicalis. It holds 14 reactions and 23 genes.

- L-Glutamate 5-phosphate + H+ + Nicotinamide adenine dinucleotide phosphate - reduced => L-Glutamate 5-semialdehyde + Nicotinamide adenine dinucleotide phosphate + Phosphate in the cytoplasm. Glutamate-5-semialdehyde dehydrogenase (EC 1.2.1.41), encoded by AtDm6_0286.
- 2 ATP + L-Glutamine + H2O + Bicarbonate => 2 ADP + Carbamoyl phosphate + L-Glutamate + 2 H+ + Phosphate in the cytoplasm. Carbamoyl-phosphate synthase (glutamine-hydrolysing) (EC 6.3.5.5), encoded by AtDm6_0463 and AtDm6_0465.
- Carbamoyl phosphate + Ornithine <=> L-Citrulline + H+ + Phosphate in the cytoplasm. Ornithine carbamoyltransferase (EC 2.1.3.3), encoded by AtDm6_1432.
- L-Aspartate + ATP + L-Citrulline => AMP + N(omega)-(L-Arginino)succinate + H+ + Diphosphate in the cytoplasm. Argininosuccinate synthase (EC 6.3.4.5), encoded by AtDm6_1000.
- N(omega)-(L-Arginino)succinate <=> L-Arginine + Fumarate in the cytoplasm. Argininosuccinate lyase (EC 4.3.2.1), encoded by AtDm6_0324.
- L-Arginine + H2O <=> L-Citrulline + Ammonium in the cytoplasm. Arginine deiminase (EC 3.5.3.6), encoded by AtDm6_1096.
- 2-Oxoglutarate + L-erythro-4-Hydroxyglutamate <=> 4-Hydroxy-2-oxoglutarate + L-Glutamate in the cytoplasm. L erythro 4 Hydroxyglutamate2 oxoglutarate aminotransferase (EC 2.6.1.23), encoded by AtDm6_0793 or AtDm6_2107 or AtDm6_2108 or AtDm6_0676 or AtDm6_3252.
- Acetyl-CoA + L-Glutamate => N-Acetyl-L-glutamate + Coenzyme A + H+ in the cytoplasm. N-acetylglutamate synthase (EC 2.3.1.1), encoded by AtDm6_3631.
- N-Acetyl-L-glutamate + ATP => N-Acetyl-L-glutamyl 5-phosphate + ADP in the cytoplasm. Acetylglutamate kinase (EC 2.7.2.8), encoded by AtDm6_0723.
- N-Acetyl-L-glutamyl 5-phosphate + H+ + Nicotinamide adenine dinucleotide phosphate - reduced <=> N-Acetyl-L-glutamate 5-semialdehyde + Nicotinamide adenine dinucleotide phosphate + Phosphate in the cytoplasm. N-acetyl-g-glutamyl-phosphate reductase (EC 1.2.1.38), encoded by AtDm6_0018.
- N-Acetyl-L-glutamate 5-semialdehyde + L-Glutamate <=> N2-Acetyl-L-ornithine + 2-Oxoglutarate in the cytoplasm. Acetylornithine transaminase (EC 2.6.1.11), encoded by AtDm6_1431.
- N2-Acetyl-L-ornithine + L-Glutamate <=> N-Acetyl-L-glutamate + Ornithine in the cytoplasm. Ornithine transacetylase (EC 2.3.1.35), encoded by AtDm6_3631.
- ATP + Bicarbonate + Urea => ADP + Allophanate + H+ + Phosphate in the cytoplasm. URC (EC 6.3.4.6), encoded by AtDm6_0965 and AtDm6_0966 and AtDm6_0967 and AtDm6_2970 and AtDm6_3235 and AtDm6_3232.
- Allophanate + H2O + 3 H+ => 2 CO2 + 2 Ammonium in the cytoplasm. Allophanate hydrolase (EC 3.5.1.54), encoded by AtDm6_0964.

Genes: AtDm6_0793, AtDm6_2107, AtDm6_2108, AtDm6_0676, AtDm6_3252, AtDm6_3631, AtDm6_0723, AtDm6_0018, AtDm6_0286, AtDm6_1431, AtDm6_0463, AtDm6_0465, AtDm6_1432, AtDm6_1000, AtDm6_0324, AtDm6_0965, AtDm6_0966, AtDm6_0967, AtDm6_2970, AtDm6_3235, AtDm6_3232, AtDm6_0964, AtDm6_1096